# Dedicator of cytokinesis protein 1 (gene DOCK1, UniProt Q14185, HMDBP08352, locus 10q26.13-q26.3); also called 180 kDa protein downstream of CRK, DOCK180

Organism: Homo sapiens
Location: Cytoplasm (Probable); Membrane (Probable)
General function: Involved in guanyl-nucleotide exchange factor activity
Specific function: Involved in cytoskeletal rearrangements required for phagocytosis of apoptotic cells and cell motility. Functions as a guanine nucleotide exchange factor (GEF), which activates Rac Rho small GTPases by exchanging bound GDP for free GTP. Its GEF activity may be enhanced by ELMO1
Domains: SH3_1 (PF00018), Ded_cyto (PF06920)

## Associated metabolites
Guanosine triphosphate; Guanosine diphosphate; Guanosine monophosphate

## Gene Ontology
Function: gtpase binding; enzyme binding; guanyl-nucleotide exchange factor activity; gtpase regulator activity; nucleoside-triphosphatase regulator activity; gtp binding; guanyl ribonucleotide binding; guanyl nucleotide binding; enzyme regulator activity; purine nucleotide binding; protein binding; nucleotide binding; binding

## References
PMID 18669648, PMID 15164054, PMID 16964243, PMID 19534553, PMID 12134158, PMID 12432077, PMID 8657152, PMID 8662907, PMID 9808620, PMID 11240126, PMID 11171081